Possible Homo sapiens genes, matched automatically to the figure's text: MYD88, IRAK1, TRAF6

Caption: The inflammatory signaling pathway regulated by IRAK-M. Upon ligand binding, TLR/IL-1R recruits the adapter protein MyD88, which assembles a Myddosome complex with IRAK-4 and IRAK-1/2. This complex activates TRAF6, thereby triggering the NF-κB and MAPK signaling pathways. IRAK-M exerts an inhibitory effect on the NF-κB and MAPK signaling pathways; however, it can also activate the NF-κB pathway in a context-dependent manner. The figure was created using BioRender.com
Paper: The Role of Interleukin-1 Receptor-Associated Kinase M in Pulmonary Diseases: Mechanisms and Therapeutic Implications. Liying Zhai, et al. J Innate Immun. 2025;17(1). PMC12659016, F2
Pathway figure: Inflammatory signaling pathway regulated by IRAK-M
